IDH1: pathway-derived functional interactions
Reactome functional interaction network. Organism: Homo sapiens.

IDH1 is functionally linked, without direction, to [same complex, shared input] PEX10, PEX12, PEX13, PEX14, PEX2, PEX5.